Organism: Homo sapiens
Source: OmniPath curated transcription factor targets

Targets, with the resources that list them (2):
- HEBP1 (heme binding protein 1): KEGG
- NFE2L2 (NFE2 like bZIP transcription factor 2): KEGG

Transcription factor: THBD (thrombomodulin)
